ceramide degradation by alpha-oxidation (MetaCyc pathway; reactions matched in BKMS-react)

1. a phytoceramide + 2 ferrocytochrome b5 + O2 + 2 H+ = a (2'R)-2'-hydroxyphytoceramide + 2 ferricytochrome b5 + H2O
   enzyme: 4-hydroxysphinganine ceramide fatty acyl 2-hydroxylase (EC 1.14.18.6) [Saccharomyces cerevisiae S288C SCS7]
   note: natural substrates, generic, protein
   ids: MetaCyc RXN3O-4042; BRENDA BR51358
2. (2'R)-2'-hydroxy-phytoceramide + H2O = phytosphingosine + (2R)-2-hydroxy even numbered straight chain 2,3,4-saturated fatty acid
   enzyme: ceramidase (EC 3.5.1.23) [Homo sapiens ACER1, ACER2, ACER3, ASAH1, ASAH2, NAAA; Mus musculus Acer1, Acer2, Acer3, Asah1, Asah2, Naaa; Arabidopsis thaliana NCER1, NCER2, NCER3, TOD1]
   note: natural substrates, generic
   ids: MetaCyc RXN-20504
3. (2R)-2-hydroxy even numbered straight chain 2,3,4-saturated fatty acid + ATP + coenzyme A = (R)-2-hydroxy even numbered straight chain 2,3,4-saturated fatty acyl CoA + AMP + diphosphate
   enzyme:  (EC 6.2.1)
   note: natural substrates, generic
   ids: MetaCyc RXN66-474
4. odd numbered straight chain 2,3,4-saturated fatty acid + ATP + coenzyme A = odd numbered straight chain 2,3,4-saturated fatty acyl CoA + AMP + diphosphate
   enzyme: long-chain-fatty-acid-CoA ligase (EC 6.2.1.3) [Homo sapiens ACSBG1, ACSBG2, ACSL1, ACSL3, ACSL4, ACSL5, ACSL6, SLC27A1, SLC27A2, SLC27A3, SLC27A4, SLC27A5; Mus musculus Acsbg1, Acsbg2, Acsl1, Acsl3, Acsl4, Acsl5, Acsl6, Slc27a1, Slc27a2, Slc27a3, Slc27a4, Slc27a5; Saccharomyces cerevisiae S288C FAA1, FAA2, FAA3, FAA4; Escherichia coli K-12 fadD; Arabidopsis thaliana LACS1, LACS2, LACS3, LACS4, LACS5, LACS6, LACS7, LACS8, LACS9; Bacillus subtilis subsp. subtilis str. 168 lcfA, lcfB]
   note: natural substrates, generic
   ids: MetaCyc RXN66-477
5. (R)-2-hydroxy even numbered straight chain 2,3,4-saturated fatty acyl CoA = odd numbered straight chain 2,3,4-saturated fatty aldehyde + formyl-CoA
   enzyme: 2-hydroxyacyl-CoA lyase (EC 4.1.2.63) [Homo sapiens HACL1; Mus musculus Hacl1; Saccharomyces cerevisiae S288C PXP1; Arabidopsis thaliana HACL]
   note: natural substrates, generic
   ids: MetaCyc RXN66-475
6. odd numbered straight chain 2,3,4-saturated fatty aldehyde + NAD+ + H2O = odd numbered straight chain 2,3,4-saturated fatty acid + NADH + H+
   enzyme: aldehyde dehydrogenase (NAD+) (EC 1.2.1.3) [Homo sapiens ALDH1A1, ALDH1B1, ALDH3A2, ALDH3B2, ALDH7A1, ALDH9A1, ALDH2; Mus musculus Aldh1a1, Aldh1a7, Aldh1b1, Aldh3a2, Aldh3b2, Aldh3b3, Aldh7a1, Aldh9a1, Aldh2; Saccharomyces cerevisiae S288C ALD2, ALD3, HFD1; Arabidopsis thaliana ALDH22A1, ALDH2B4, ALDH2B7, ALDH2C4, ALDH3F1, ALDH3H1, ALDH3I1, ALDH7B4; Bacillus subtilis subsp. subtilis str. 168 ywdH, aldX, dhaS, aldY]
   note: natural substrates
   ids: MetaCyc RXN66-476
7. formyl-CoA + H2O = CoA + formate
   enzyme: formyl-CoA hydrolase (EC 3.1.2.10)
   note: natural substrates
   ids: KEGG R00521; MetaCyc FORMYL-COA-HYDROLASE-RXN; BRENDA BR10670
Gene names in square brackets are Swiss-Prot proteins with that EC number.